One subsystem of STM_v1_0, a genome-scale metabolic model of Salmonella enterica subsp. enterica serovar Typhimurium str. LT2: 149 reactions and 69 genes.

- Acetoacetyl-ACP + H+ + Nicotinamide adenine dinucleotide phosphate - reduced <=> (3R)-3-Hydroxyacyl-[acyl-carrier protein] + Nicotinamide adenine dinucleotide phosphate in the cytosol. 3-oxoacyl-[acyl-carrier-protein] reductase (n-C4:0) (EC 1.1.1.100), encoded by fabG [STM1195].
- (3R)-3-Hydroxyacyl-[acyl-carrier protein] => But-2-enoyl-[acyl-carrier protein] + H2O in the cytosol. 3-hydroxyacyl-[acyl-carrier-protein] dehydratase (n-C4:0) (EC 4.2.1.58), encoded by fabA [STM1067] or fabZ [STM0227].
- But-2-enoyl-[acyl-carrier protein] + H+ + Nicotinamide adenine dinucleotide - reduced => Butyryl-ACP (n-C4:0ACP) + Nicotinamide adenine dinucleotide in the cytosol. Enoyl-[acyl-carrier-protein] reductase (NADH) (n-C4:0) (EC 2.3.1.-), encoded by fabI [STM1700].
- Butyryl-ACP (n-C4:0ACP) + H+ + Malonyl-[acyl-carrier protein] => 3-Oxohexanoyl-[acyl-carrier protein] + Acyl carrier protein + CO2 in the cytosol. 3-oxoacyl-[acyl-carrier-protein] synthase (n-C6:0) (EC 2.3.1.86), encoded by fabB [STM2378] or fabF [STM1197].
- 3-Oxohexanoyl-[acyl-carrier protein] + H+ + Nicotinamide adenine dinucleotide phosphate - reduced <=> (R)-3-Hydroxyhexanoyl-[acyl-carrier protein] + Nicotinamide adenine dinucleotide phosphate in the cytosol. 3-oxoacyl-[acyl-carrier-protein] reductase (n-C6:0) (EC 2.3.1.86, 2.3.1.-, 2.3.1.85, 1.1.1.100), encoded by fabG [STM1195].
- (R)-3-Hydroxyhexanoyl-[acyl-carrier protein] => H2O + Trans-Hex-2-enoyl-[acyl-carrier protein] in the cytosol. 3-hydroxyacyl-[acyl-carrier-protein] dehydratase (n-C6:0) (EC 2.3.1.85, 4.2.1.58, 2.3.1.86, 4.2.1.59, 2.3.1.-), encoded by fabA [STM1067] or fabZ [STM0227].
- H+ + Nicotinamide adenine dinucleotide - reduced + Trans-Hex-2-enoyl-[acyl-carrier protein] => Hexanoyl-ACP (n-C6:0ACP) + Nicotinamide adenine dinucleotide in the cytosol. Enoyl-[acyl-carrier-protein] reductase (NADH) (n-C6:0) (EC 2.3.1.-), encoded by fabI [STM1700].
- H+ + Hexanoyl-ACP (n-C6:0ACP) + Malonyl-[acyl-carrier protein] => 3-Oxooctanoyl-[acyl-carrier protein] + Acyl carrier protein + CO2 in the cytosol. 3-oxoacyl-[acyl-carrier-protein] synthase (n-C8:0) (EC 2.3.1.86), encoded by fabB [STM2378] or fabF [STM1197].
- 3-Oxooctanoyl-[acyl-carrier protein] + H+ + Nicotinamide adenine dinucleotide phosphate - reduced <=> (R)-3-Hydroxyoctanoyl-[acyl-carrier protein] + Nicotinamide adenine dinucleotide phosphate in the cytosol. 3-oxoacyl-[acyl-carrier-protein] reductase (n-C8:0) (EC 2.3.1.86, 2.3.1.-, 2.3.1.85, 1.1.1.100), encoded by fabG [STM1195].
- (R)-3-Hydroxyoctanoyl-[acyl-carrier protein] => H2O + Trans-Oct-2-enoyl-[acyl-carrier protein] in the cytosol. 3-hydroxyacyl-[acyl-carrier-protein] dehydratase (n-C8:0) (EC 2.3.1.85, 4.2.1.58, 2.3.1.86, 4.2.1.61, 4.2.1.59, 2.3.1.-), encoded by fabA [STM1067] or fabZ [STM0227].
- H+ + Nicotinamide adenine dinucleotide - reduced + Trans-Oct-2-enoyl-[acyl-carrier protein] => Nicotinamide adenine dinucleotide + Octanoyl-ACP (n-C8:0ACP) in the cytosol. Enoyl-[acyl-carrier-protein] reductase (NADH) (n-C8:0) (EC 2.3.1.-), encoded by fabI [STM1700].
- H+ + Malonyl-[acyl-carrier protein] + Octanoyl-ACP (n-C8:0ACP) => 3-Oxodecanoyl-[acyl-carrier protein] + Acyl carrier protein + CO2 in the cytosol. 3-oxoacyl-[acyl-carrier-protein] synthase (n-C10:0) (EC 2.3.1.86), encoded by fabB [STM2378] or fabF [STM1197].
- 3-Oxodecanoyl-[acyl-carrier protein] + H+ + Nicotinamide adenine dinucleotide phosphate - reduced <=> (R)-3-Hydroxydecanoyl-[acyl-carrier protein] + Nicotinamide adenine dinucleotide phosphate in the cytosol. 3-oxoacyl-[acyl-carrier-protein] reductase (n-C10:0) (EC 2.3.1.86, 2.3.1.-, 2.3.1.85, 1.1.1.100), encoded by fabG [STM1195].
- (R)-3-Hydroxydecanoyl-[acyl-carrier protein] => H2O + Trans-Dec-2-enoyl-[acyl-carrier protein] in the cytosol. 3-hydroxyacyl-[acyl-carrier-protein] dehydratase (n-C10:0) (EC 2.3.1.85, 4.2.1.58, 4.2.1.60, 2.3.1.86, 4.2.1.61, 4.2.1.59, 2.3.1.-), encoded by fabA [STM1067] or fabZ [STM0227].
- H+ + Nicotinamide adenine dinucleotide - reduced + Trans-Dec-2-enoyl-[acyl-carrier protein] => Decanoyl-ACP (n-C10:0ACP) + Nicotinamide adenine dinucleotide in the cytosol. Enoyl-[acyl-carrier-protein] reductase (NADH) (n-C10:0) (EC 2.3.1.-), encoded by fabI [STM1700].
- Decanoyl-ACP (n-C10:0ACP) + H+ + Malonyl-[acyl-carrier protein] => 3-Oxododecanoyl-[acyl-carrier protein] + Acyl carrier protein + CO2 in the cytosol. 3-oxoacyl-[acyl-carrier-protein] synthase (n-C12:0) (EC 2.3.1.86), encoded by fabB [STM2378] or fabF [STM1197].
- 3-Oxododecanoyl-[acyl-carrier protein] + H+ + Nicotinamide adenine dinucleotide phosphate - reduced <=> (R)-3-Hydroxydodecanoyl-[acyl-carrier protein] + Nicotinamide adenine dinucleotide phosphate in the cytosol. 3-oxoacyl-[acyl-carrier-protein] reductase (n-C12:0) (EC 2.3.1.86, 2.3.1.-, 2.3.1.85, 1.1.1.100), encoded by fabG [STM1195].
- (R)-3-Hydroxydodecanoyl-[acyl-carrier protein] => H2O + Trans-Dodec-2-enoyl-[acyl-carrier protein] in the cytosol. 3-hydroxyacyl-[acyl-carrier-protein] dehydratase (n-C12:0) (EC 2.3.1.85, 4.2.1.58, 4.2.1.60, 2.3.1.86, 4.2.1.61, 4.2.1.59, 2.3.1.-), encoded by fabA [STM1067] or fabZ [STM0227].
- H+ + Nicotinamide adenine dinucleotide - reduced + Trans-Dodec-2-enoyl-[acyl-carrier protein] => Dodecanoyl-ACP (n-C12:0ACP) + Nicotinamide adenine dinucleotide in the cytosol. Enoyl-[acyl-carrier-protein] reductase (NADH) (n-C12:0) (EC 2.3.1.-), encoded by fabI [STM1700].
- Dodecanoyl-ACP (n-C12:0ACP) + H+ + Malonyl-[acyl-carrier protein] => 3-Oxotetradecanoyl-[acyl-carrier protein] + Acyl carrier protein + CO2 in the cytosol. 3-oxoacyl-[acyl-carrier-protein] synthase (n-C14:0) (EC 2.3.1.86), encoded by fabB [STM2378] or fabF [STM1197].
- 3-Oxotetradecanoyl-[acyl-carrier protein] + H+ + Nicotinamide adenine dinucleotide phosphate - reduced <=> (R)-3-Hydroxytetradecanoyl-[acyl-carrier protein] + Nicotinamide adenine dinucleotide phosphate in the cytosol. 3-oxoacyl-[acyl-carrier-protein] reductase (n-C14:0) (EC 2.3.1.86, 2.3.1.-, 2.3.1.85, 1.1.1.100), encoded by fabG [STM1195].
- (R)-3-Hydroxytetradecanoyl-[acyl-carrier protein] => H2O + Trans-Tetradec-2-enoyl-[acyl-carrier protein] in the cytosol. 3-hydroxyacyl-[acyl-carrier-protein] dehydratase (n-C14:0) (EC 2.3.1.85, 2.3.1.86, 4.2.1.61, 4.2.1.59, 2.3.1.-), encoded by fabA [STM1067] or fabZ [STM0227].
- H+ + Nicotinamide adenine dinucleotide - reduced + Trans-Tetradec-2-enoyl-[acyl-carrier protein] => Myristoyl-ACP (n-C14:0ACP) + Nicotinamide adenine dinucleotide in the cytosol. Enoyl-[acyl-carrier-protein] reductase (NADH) (n-C14:0) (EC 2.3.1.-), encoded by fabI [STM1700].
- H+ + Malonyl-[acyl-carrier protein] + Myristoyl-ACP (n-C14:0ACP) => 3-Oxohexadecanoyl-[acyl-carrier protein] + Acyl carrier protein + CO2 in the cytosol. 3-oxoacyl-[acyl-carrier-protein] synthase (n-C16:0) (EC 2.3.1.86), encoded by fabB [STM2378] or fabF [STM1197].
- 3-Oxohexadecanoyl-[acyl-carrier protein] + H+ + Nicotinamide adenine dinucleotide phosphate - reduced <=> R-3-hydroxypalmitoyl-[acyl-carrier protein] + Nicotinamide adenine dinucleotide phosphate in the cytosol. 3-oxoacyl-[acyl-carrier-protein] reductase (n-C16:0) (EC 2.3.1.86, 2.3.1.-, 2.3.1.85, 1.1.1.100), encoded by fabG [STM1195].
- R-3-hydroxypalmitoyl-[acyl-carrier protein] => H2O + Trans-Hexadec-2-enoyl-[acyl-carrier protein] in the cytosol. 3-hydroxyacyl-[acyl-carrier-protein] dehydratase (n-C16:0) (EC 2.3.1.85, 2.3.1.86, 4.2.1.61, 4.2.1.59, 2.3.1.-), encoded by fabA [STM1067] or fabZ [STM0227].
- H+ + Nicotinamide adenine dinucleotide - reduced + Trans-Hexadec-2-enoyl-[acyl-carrier protein] => Nicotinamide adenine dinucleotide + Palmitoyl-ACP (n-C16:0ACP) in the cytosol. Enoyl-[acyl-carrier-protein] reductase (NADH) (n-C16:0) (EC 1.3.1.9), encoded by fabI [STM1700].
- H+ + Malonyl-[acyl-carrier protein] + Palmitoyl-ACP (n-C16:0ACP) => 3-Oxooctadecanoyl-[acyl-carrier protein] + Acyl carrier protein + CO2 in the cytosol. 3-oxoacyl-[acyl-carrier-protein] synthase (n-C18:0) (EC 2.3.1.41), encoded by fabF [STM1197] or fabB [STM2378].
- 3-Oxooctadecanoyl-[acyl-carrier protein] + H+ + Nicotinamide adenine dinucleotide phosphate - reduced <=> (R)-3-Hydroxyoctadecanoyl-[acyl-carrier protein] + Nicotinamide adenine dinucleotide phosphate in the cytosol. 3-oxoacyl-[acyl-carrier-protein] reductase (n-C18:0) (EC 1.1.1.100), encoded by fabG [STM1195].
- (R)-3-Hydroxyoctadecanoyl-[acyl-carrier protein] => H2O + Trans-octadec-2-enoyl-[acyl-carrier protein] in the cytosol. 3-hydroxyacyl-[acyl-carrier-protein] dehydratase (n-C18:0) (EC 4.2.1.61, 4.2.1.-, 2.3.1.-), encoded by fabA [STM1067] or fabZ [STM0227].
- H+ + Nicotinamide adenine dinucleotide - reduced + Trans-octadec-2-enoyl-[acyl-carrier protein] => Nicotinamide adenine dinucleotide + Octadecanoyl-ACP (n-C18:0ACP) in the cytosol. Enoyl-[acyl-carrier-protein] reductase (NADH) (n-C18:0) (EC 1.3.1.9), encoded by fabI [STM1700].
- H+ + Nicotinamide adenine dinucleotide phosphate - reduced + Trans-octadec-2-enoyl-[acyl-carrier protein] => Nicotinamide adenine dinucleotide phosphate + Octadecanoyl-ACP (n-C18:0ACP) in the cytosol. Enoyl-[acyl-carrier-protein] reductase (NADPH) (n-C18:0) (EC 1.3.1.10), encoded by fabI [STM1700].
- Acyl carrier protein + ATP + Tetradecanoate (n-C14:0) => AMP + Myristoyl-ACP (n-C14:0ACP) + Diphosphate in the cytosol. Acyl-[acyl-carrier-protein] synthetase (n-C14:0) (EC 6.2.1.20), encoded by aas [STM3010] and acpP [STM1196].
- H2O + Myristoyl-ACP (n-C14:0ACP) => Acyl carrier protein + H+ + Tetradecanoate (n-C14:0) in the cytosol. Fatty-acyl-ACP hydrolase (EC 3.1.2.14), encoded by yajB [STM0403].
- Acyl carrier protein + ATP + Tetradecenoate (n-C14:1) => AMP + Diphosphate + Cis-tetradec-7-enoyl-[acyl-carrier protein] (n-C14:1) in the cytosol. Acyl-[acyl-carrier-protein] synthetase  (n-C14:1) (EC 6.2.1.20), encoded by aas [STM3010] and acpP [STM1196].
- H+ + Malonyl-[acyl-carrier protein] + Cis-tetradec-7-enoyl-[acyl-carrier protein] (n-C14:1) => 3-oxo-cis-palm-9-eoyl-[acyl-carrier protein] + Acyl carrier protein + CO2 in the cytosol. 3-oxoacyl-[acyl-carrier-protein] synthase (n-C16:1) (EC 2.3.1.41), encoded by fabB [STM2378].
- 3-oxo-cis-palm-9-eoyl-[acyl-carrier protein] + H+ + Nicotinamide adenine dinucleotide phosphate - reduced => (R)-3-hydroxy-cis-palm-9-eoyl-[acyl-carrier protein] + Nicotinamide adenine dinucleotide phosphate in the cytosol. 3-oxoacyl-[acyl-carrier-protein] reductase (n-C16:1) (EC 1.1.1.100), encoded by fabG [STM1195].
- (R)-3-hydroxy-cis-palm-9-eoyl-[acyl-carrier protein] => H2O + Trans-3-cis-9-palmitoleoyl-[acyl-carrier protein] in the cytosol. 3-hydroxyacyl-[acyl-carrier-protein] dehydratase (n-C16:1) (EC 4.2.1.61), encoded by fabZ [STM0227] or fabA [STM1067].
- H+ + Nicotinamide adenine dinucleotide - reduced + Trans-3-cis-9-palmitoleoyl-[acyl-carrier protein] => Cis-hexadec-9-enoyl-[acyl-carrier protein] (n-C16:1) + Nicotinamide adenine dinucleotide in the cytosol. Enoyl-[acyl-carrier-protein] reductase (NADH) (n-C16:1) (EC 1.3.1.9), encoded by fabI [STM1700].
- H+ + Cis-hexadec-9-enoyl-[acyl-carrier protein] (n-C16:1) + Malonyl-[acyl-carrier protein] => 3-oxo-cis-vacc-11-enoyl-[acyl-carrier protein] + Acyl carrier protein + CO2 in the cytosol. 3-oxoacyl-[acyl-carrier-protein] synthase (n-C18:1) (EC 2.3.1.179), encoded by fabF [STM1197].
- 3-oxo-cis-vacc-11-enoyl-[acyl-carrier protein] + H+ + Nicotinamide adenine dinucleotide phosphate - reduced => (R)-3-hydroxy-cis-vacc-11-enoyl-[acyl-carrier protein] + Nicotinamide adenine dinucleotide phosphate in the cytosol. 3-oxoacyl-[acyl-carrier-protein] reductase (n-C18:1) (EC 1.1.1.100), encoded by fabG [STM1195].
- (R)-3-hydroxy-cis-vacc-11-enoyl-[acyl-carrier protein] => H2O + Trans-3-cis-11-vacceoyl-[acyl-carrier protein] in the cytosol. 3-hydroxyacyl-[acyl-carrier-protein] dehydratase (n-C18:1) (EC 4.2.1.61), encoded by fabZ [STM0227] or fabA [STM1067].
- H+ + Nicotinamide adenine dinucleotide - reduced + Trans-3-cis-11-vacceoyl-[acyl-carrier protein] => Nicotinamide adenine dinucleotide + Cis-octadec-11-enoyl-[acyl-carrier protein] (n-C18:1) in the cytosol. Enoyl-[acyl-carrier-protein] reductase (NADH) (n-C18:1) (EC 1.3.1.9), encoded by fabI [STM1700].
- H+ + Nicotinamide adenine dinucleotide phosphate - reduced + Trans-3-cis-11-vacceoyl-[acyl-carrier protein] => Nicotinamide adenine dinucleotide phosphate + Cis-octadec-11-enoyl-[acyl-carrier protein] (n-C18:1) in the cytosol. Enoyl-[acyl-carrier-protein] reductase (NADPH) (n-C18:1) (EC 1.3.1.10), encoded by fabI [STM1700].
- Acyl carrier protein + ATP + Hexadecanoate (n-C16:0) => AMP + Palmitoyl-ACP (n-C16:0ACP) + Diphosphate in the cytosol. Acyl-[acyl-carrier-protein] synthetase  (n-C16:0) (EC 6.2.1.20), encoded by aas [STM3010] and acpP [STM1196].
- H2O + Palmitoyl-ACP (n-C16:0ACP) => Acyl carrier protein + H+ + Hexadecanoate (n-C16:0) in the cytosol. Fatty-acyl-ACP hydrolase (EC 3.1.2.14), encoded by yajB [STM0403].
- Acyl carrier protein + ATP + Hexadecenoate (n-C16:1) => AMP + Cis-hexadec-9-enoyl-[acyl-carrier protein] (n-C16:1) + Diphosphate in the cytosol. Acyl-[acyl-carrier-protein] synthetase  (n-C16:1), encoded by aas [STM3010] and acpP [STM1196].
- H2O + Cis-hexadec-9-enoyl-[acyl-carrier protein] (n-C16:1) => Acyl carrier protein + H+ + Hexadecenoate (n-C16:1) in the cytosol. Fatty-acyl-ACP hydrolase (EC 3.1.2.14), encoded by yajB [STM0403].
- Acyl carrier protein + ATP + Octadecenoate (n-C18:1) => AMP + Cis-octadec-11-enoyl-[acyl-carrier protein] (n-C18:1) + Diphosphate in the cytosol. Acyl-[acyl-carrier-protein] synthetase  (n-C18:1), encoded by aas [STM3010] and acpP [STM1196].
- Acyl carrier protein + ATP + Octadecanoate (n-C18:0) => AMP + Octadecanoyl-ACP (n-C18:0ACP) + Diphosphate in the cytosol. Acyl-[acyl-carrier-protein] synthetase  (n-C18:0) (EC 6.2.1.20), encoded by aas [STM3010] and acpP [STM1196].
- Acyl carrier protein + ATP + Dodecanoate (n-C12:0) => AMP + Dodecanoyl-ACP (n-C12:0ACP) + Diphosphate in the cytosol. Acyl-[acyl-carrier-protein] synthetase  (n-C12:0) (EC 6.2.1.), encoded by aas [STM3010] and acpP [STM1196].
- Dodecanoyl-ACP (n-C12:0ACP) + H2O => Acyl carrier protein + Dodecanoate (n-C12:0) + H+ in the cytosol. Fatty-acyl-ACP hydrolase (EC 3.1.2.21), encoded by yajB [STM0403].
- Acyl carrier protein + ATP + Decanoate (n-C10:0) => AMP + Decanoyl-ACP (n-C10:0ACP) + Diphosphate in the cytosol. Acyl-[acyl-carrier-protein] synthetase  (n-C10:0) (EC 6.2.1.20), encoded by aas [STM3010] and acpP [STM1196].
- Decanoyl-ACP (n-C10:0ACP) + H2O => Acyl carrier protein + Decanoate (n-C10:0) + H+ in the cytosol. Fatty-acyl-ACP hydrolase (EC 3.1.2.21), encoded by yajB [STM0403].
- Acyl carrier protein + ATP + Octanoate (n-C8:0) => AMP + Octanoyl-ACP (n-C8:0ACP) + Diphosphate in the cytosol. Acyl-[acyl-carrier-protein] synthetase  (n-C8:0) (EC 6.2.1.), encoded by aas [STM3010] and acpP [STM1196].
- H2O + Octanoyl-ACP (n-C8:0ACP) => Acyl carrier protein + H+ + Octanoate (n-C8:0) in the cytosol. Fatty-acyl-ACP hydrolase (EC 3.1.2.21), encoded by yajB [STM0403].
- H+ + Nicotinamide adenine dinucleotide phosphate - reduced + Trans-3-cis-9-palmitoleoyl-[acyl-carrier protein] => Cis-hexadec-9-enoyl-[acyl-carrier protein] (n-C16:1) + Nicotinamide adenine dinucleotide phosphate in the cytosol. Enoyl-[acyl-carrier-protein] reductase (NADPH) (n-C16:1) (EC 1.3.1.10), encoded by fabI [STM1700].
- H2O + Cis-tetradec-7-enoyl-[acyl-carrier protein] (n-C14:1) => Acyl carrier protein + H+ + Tetradecenoate (n-C14:1) in the cytosol. Fatty-acyl-ACP hydrolase (EC 3.1.2.14), encoded by yajB [STM0403].
- H+ + Nicotinamide adenine dinucleotide phosphate - reduced + Trans-Hexadec-2-enoyl-[acyl-carrier protein] => Nicotinamide adenine dinucleotide phosphate + Palmitoyl-ACP (n-C16:0ACP) in the cytosol. Enoyl-[acyl-carrier-protein] reductase (NADPH) (n-C16:0) (EC 1.3.1.10), encoded by fabI [STM1700].
- H+ + Nicotinamide adenine dinucleotide phosphate - reduced + Trans-Tetradec-2-enoyl-[acyl-carrier protein] => Myristoyl-ACP (n-C14:0ACP) + Nicotinamide adenine dinucleotide phosphate in the cytosol. Enoyl-[acyl-carrier-protein] reductase (NADPH) (n-C14:0) (EC 2.3.1.86), encoded by fabI [STM1700].
- H+ + Nicotinamide adenine dinucleotide phosphate - reduced + Trans-Dodec-2-enoyl-[acyl-carrier protein] => Dodecanoyl-ACP (n-C12:0ACP) + Nicotinamide adenine dinucleotide phosphate in the cytosol. Enoyl-[acyl-carrier-protein] reductase (NADPH) (n-C12:0) (EC 2.3.1.86), encoded by fabI [STM1700].
- H+ + Nicotinamide adenine dinucleotide phosphate - reduced + Trans-Dec-2-enoyl-[acyl-carrier protein] => Decanoyl-ACP (n-C10:0ACP) + Nicotinamide adenine dinucleotide phosphate in the cytosol. Enoyl-[acyl-carrier-protein] reductase (NADPH) (n-C10:0) (EC 2.3.1.86), encoded by fabI [STM1700].
- Trans-Dec-2-enoyl-[acyl-carrier protein] <=> Cis-dec-3-enoyl-[acyl-carrier protein] (n-C10:1) in the cytosol. Trans-2-decenoyl-ACP isomerase, encoded by fabA [STM1067].
- Cis-dec-3-enoyl-[acyl-carrier protein] (n-C10:1) + H+ + Malonyl-[acyl-carrier protein] => 3-oxo-cis-dodec-5-enoyl-[acyl-carrier protein] + Acyl carrier protein + CO2 in the cytosol. 3-oxoacyl-[acyl-carrier-protein] synthase (n-C12:1) (EC 2.3.1.41), encoded by fabB [STM2378].
- 3-oxo-cis-dodec-5-enoyl-[acyl-carrier protein] + H+ + Nicotinamide adenine dinucleotide phosphate - reduced => (R)-3-hydroxy-cis-dodec-5-enoyl-[acyl-carrier protein] + Nicotinamide adenine dinucleotide phosphate in the cytosol. 3-oxoacyl-[acyl-carrier-protein] reductase (n-C12:1) (EC 1.1.1.100), encoded by fabG [STM1195].
- (R)-3-hydroxy-cis-dodec-5-enoyl-[acyl-carrier protein] => H2O + Trans-3-cis-5-dodecenoyl-[acyl-carrier protein] in the cytosol. 3-hydroxyacyl-[acyl-carrier-protein] dehydratase (n-C12:1) (EC 4.2.1.61), encoded by fabZ [STM0227] or fabA [STM1067].
- H+ + Nicotinamide adenine dinucleotide - reduced + Trans-3-cis-5-dodecenoyl-[acyl-carrier protein] => Cis-dodec-5-enoyl-[acyl-carrier protein] (n-C12:1) + Nicotinamide adenine dinucleotide in the cytosol. Enoyl-[acyl-carrier-protein] reductase (NADH) (n-C12:1) (EC 1.3.1.9), encoded by fabI [STM1700].
- Cis-dodec-5-enoyl-[acyl-carrier protein] (n-C12:1) + H+ + Malonyl-[acyl-carrier protein] => 3-oxo-cis-myristol-7-eoyl-[acyl-carrier protein] + Acyl carrier protein + CO2 in the cytosol. 3-oxoacyl-[acyl-carrier-protein] synthase (n-C14:1) (EC 2.3.1.41), encoded by fabB [STM2378].
- 3-oxo-cis-myristol-7-eoyl-[acyl-carrier protein] + H+ + Nicotinamide adenine dinucleotide phosphate - reduced => (R)-3-hydroxy-cis-myristol-7-eoyl-[acyl-carrier protein] + Nicotinamide adenine dinucleotide phosphate in the cytosol. 3-oxoacyl-[acyl-carrier-protein] reductase (n-C14:1) (EC 1.1.1.100), encoded by fabG [STM1195].
- (R)-3-hydroxy-cis-myristol-7-eoyl-[acyl-carrier protein] => H2O + Trans-3-cis-7-myristoleoyl-[acyl-carrier protein] in the cytosol. 3-hydroxyacyl-[acyl-carrier-protein] dehydratase (n-C14:1) (EC 4.2.1.61), encoded by fabA [STM1067] or fabZ [STM0227].
- H+ + Nicotinamide adenine dinucleotide - reduced + Trans-3-cis-7-myristoleoyl-[acyl-carrier protein] => Nicotinamide adenine dinucleotide + Cis-tetradec-7-enoyl-[acyl-carrier protein] (n-C14:1) in the cytosol. Enoyl-[acyl-carrier-protein] reductase (NADH) (n-C14:1) (EC 1.3.1.9), encoded by fabI [STM1700].
- H+ + Nicotinamide adenine dinucleotide phosphate - reduced + Trans-3-cis-7-myristoleoyl-[acyl-carrier protein] => Nicotinamide adenine dinucleotide phosphate + Cis-tetradec-7-enoyl-[acyl-carrier protein] (n-C14:1) in the cytosol. Enoyl-[acyl-carrier-protein] reductase (NADPH) (n-C14:1) (EC 1.3.1.10), encoded by fabI [STM1700].
- H+ + Nicotinamide adenine dinucleotide phosphate - reduced + Trans-3-cis-5-dodecenoyl-[acyl-carrier protein] => Cis-dodec-5-enoyl-[acyl-carrier protein] (n-C12:1) + Nicotinamide adenine dinucleotide phosphate in the cytosol. Enoyl-[acyl-carrier-protein] reductase (NADPH) (n-C12:1) (EC 1.3.1.10), encoded by fabI [STM1700].
- H+ + Nicotinamide adenine dinucleotide phosphate - reduced + Trans-Oct-2-enoyl-[acyl-carrier protein] => Nicotinamide adenine dinucleotide phosphate + Octanoyl-ACP (n-C8:0ACP) in the cytosol. Enoyl-[acyl-carrier-protein] reductase (NADPH) (n-C8:0) (EC 2.3.1.86), encoded by fabI [STM1700].
- H+ + Nicotinamide adenine dinucleotide phosphate - reduced + Trans-Hex-2-enoyl-[acyl-carrier protein] => Hexanoyl-ACP (n-C6:0ACP) + Nicotinamide adenine dinucleotide phosphate in the cytosol. Enoyl-[acyl-carrier-protein] reductase (NADPH) (n-C6:0) (EC 2.3.1.86), encoded by fabI [STM1700].
- But-2-enoyl-[acyl-carrier protein] + H+ + Nicotinamide adenine dinucleotide phosphate - reduced => Butyryl-ACP (n-C4:0ACP) + Nicotinamide adenine dinucleotide phosphate in the cytosol. Enoyl-[acyl-carrier-protein] reductase (NADPH) (n-C4:0) (EC 2.3.1.86), encoded by fabI [STM1700].
- 2 D-Alanine + ATP => ADP + D-Alanyl-D-alanine + H+ + Phosphate in the cytosol. D-alanine-D-alanine ligase (reversible) (EC 6.3.2.4), encoded by ddlA [STM0380] or ddlB [STM0130].
- D-Alanyl-D-alanine + ATP + UDP-N-acetylmuramoyl-L-alanyl-D-gamma-glutamyl-meso-2,6-diaminopimelate => ADP + H+ + Phosphate + UDP-N-acetylmuramoyl-L-alanyl-D-glutamyl-meso-2,6-diaminopimeloyl-D-alanyl-D-alanine in the cytosol. UDP-N-acetylmuramoyl-L-alanyl-D-glutamyl-meso-2,6-diaminopimeloyl-D-alanyl-D-alanine synthetase (EC 6.3.2.10), encoded by murF [STM0124].
- Undecaprenyl phosphate + UDP-N-acetylmuramoyl-L-alanyl-D-glutamyl-meso-2,6-diaminopimeloyl-D-alanyl-D-alanine => Undecaprenyl-diphospho-N-acetylmuramoyl-L-alanyl-D-glutamyl-meso-2,6-diaminopimeloyl-D-alanyl-D-alanine + UMP in the cytosol. Phospho-N-acetylmuramoyl-pentapeptide-transferase (meso-2,6-diaminopimelate) (EC 2.7.8.13), encoded by mraY [STM0125].
- UDP-N-acetyl-D-glucosamine + Undecaprenyl-diphospho-N-acetylmuramoyl-L-alanyl-D-glutamyl-meso-2,6-diaminopimeloyl-D-alanyl-D-alanine => H+ + Undecaprenyl-diphospho-N-acetylmuramoyl-(N-acetylglucosamine)-L-ala-D-glu-meso-2,6-diaminopimeloyl-D-ala-D-ala + UDP in the cytosol. UDP-N-acetylglucosamine-N-acetylmuramyl-(pentapeptide)pyrophosphoryl-undecaprenol N-acetylglucosamine transferase (EC 2.4.1.227), encoded by murG [STM0128].
- Ethanolamine => Acetaldehyde + Ammonium in the cytosol. Ethanolamine ammonia-lyase (EC 4.3.1.7), encoded by eutC [STM2457] and eutB [STM2458].
- ATP [cytosol] + Coenzyme A [cytosol] + Decanoate (n-C10:0) [periplasm] + H+ [periplasm] => AMP [cytosol] + Decanoyl-CoA (n-C10:0CoA) [cytosol] + H+ [cytosol] + Diphosphate [cytosol]. Fatty-acid-CoA ligase (decanoate transport via vectoral Co-A coupling), encoded by fadD [STM1818] or ydiD [STM1350].
- Decanoyl-CoA (n-C10:0CoA) + H2O => Coenzyme A + Decanoate (n-C10:0) + H+ in the cytosol. Fatty-acid-CoA thioesterase (decanoate) (EC 3.1.2.2), encoded by tesB [STM0464].
- ATP [cytosol] + Coenzyme A [cytosol] + Dodecanoate (n-C12:0) [periplasm] + H+ [periplasm] => AMP [cytosol] + Dodecanoyl-CoA (n-C12:0CoA) [cytosol] + H+ [cytosol] + Diphosphate [cytosol]. Fatty-acid-CoA ligase (dodecanoate transport via vectoral Co-A coupling), encoded by ydiD [STM1350] or fadD [STM1818].
- Dodecanoyl-CoA (n-C12:0CoA) + H2O => Coenzyme A + Dodecanoate (n-C12:0) + H+ in the cytosol. Fatty-acid-CoA thioesterase (dodecanoate) (EC 3.1.2.2), encoded by tesB [STM0464].
- ATP [cytosol] + Coenzyme A [cytosol] + H+ [periplasm] + Tetradecanoate (n-C14:0) [periplasm] => AMP [cytosol] + H+ [cytosol] + Diphosphate [cytosol] + Tetradecanoyl-CoA (n-C14:0CoA) [cytosol]. Fatty-acid-CoA ligase (tetradecanoate transport via vectoral Co-A coupling), encoded by fadD [STM1818] or ydiD [STM1350].
- H2O + Tetradecanoyl-CoA (n-C14:0CoA) => Coenzyme A + H+ + Tetradecanoate (n-C14:0) in the cytosol. Fatty-acid-CoA thioesterase (tetradecanoate) (EC 3.1.2.2), encoded by tesB [STM0464].
- ATP [cytosol] + Coenzyme A [cytosol] + H+ [periplasm] + Tetradecenoate (n-C14:1) [periplasm] => AMP [cytosol] + H+ [cytosol] + Diphosphate [cytosol] + Tetradecenoyl-CoA (n-C14:1CoA) [cytosol]. Fatty-acid-CoA ligase (tetradecenoate transport via vectoral Co-A coupling), encoded by ydiD [STM1350] or fadD [STM1818].
- H2O + Tetradecenoyl-CoA (n-C14:1CoA) => Coenzyme A + H+ + Tetradecenoate (n-C14:1) in the cytosol. Fatty-acid-CoA thioesterase (tetradecenoate), encoded by tesB [STM0464].
- ATP [cytosol] + Coenzyme A [cytosol] + H+ [periplasm] + Hexadecanoate (n-C16:0) [periplasm] => AMP [cytosol] + H+ [cytosol] + Palmitoyl-CoA (n-C16:0CoA) [cytosol] + Diphosphate [cytosol]. Fatty-acid-CoA ligase (hexadecanoate transport via vectoral Co-A coupling), encoded by ydiD [STM1350] or fadD [STM1818].
- H2O + Palmitoyl-CoA (n-C16:0CoA) => Coenzyme A + H+ + Hexadecanoate (n-C16:0) in the cytosol. Fatty-acid-CoA thioesterase (hexadecanoate) (EC 3.1.2.22, 3.1.2.2), encoded by tesB [STM0464].
- ATP [cytosol] + Coenzyme A [cytosol] + H+ [periplasm] + Hexadecenoate (n-C16:1) [periplasm] => AMP [cytosol] + H+ [cytosol] + Hexadecenoyl-CoA (n-C16:1CoA) [cytosol] + Diphosphate [cytosol]. Fatty-acid-CoA ligase (hexadecenoate transport via vectoral Co-A coupling), encoded by fadD [STM1818] or ydiD [STM1350].
- H2O + Hexadecenoyl-CoA (n-C16:1CoA) => Coenzyme A + H+ + Hexadecenoate (n-C16:1) in the cytosol. Fatty-acid-CoA thioesterase (hexadecenoate), encoded by tesB [STM0464].
- ATP [cytosol] + Coenzyme A [cytosol] + H+ [periplasm] + Octadecanoate (n-C18:0) [periplasm] => AMP [cytosol] + H+ [cytosol] + Diphosphate [cytosol] + Stearoyl-CoA (n-C18:0CoA) [cytosol]. Fatty-acid-CoA ligase (octadecanoate transport via vectoral Co-A coupling), encoded by fadD [STM1818] or ydiD [STM1350].
- H2O + Stearoyl-CoA (n-C18:0CoA) => Coenzyme A + H+ + Octadecanoate (n-C18:0) in the cytosol. Fatty-acid-CoA thioesterase (octadecanoate) (EC 3.1.2.2), encoded by tesB [STM0464].
- ATP [cytosol] + Coenzyme A [cytosol] + H+ [periplasm] + Octadecenoate (n-C18:1) [periplasm] => AMP [cytosol] + H+ [cytosol] + Octadecenoyl-CoA (n-C18:1CoA) [cytosol] + Diphosphate [cytosol]. Fatty-acid-CoA ligase (octadecenoate transport via vectoral Co-A coupling), encoded by fadD [STM1818] or ydiD [STM1350].
- H2O + Octadecenoyl-CoA (n-C18:1CoA) => Coenzyme A + H+ + Octadecenoate (n-C18:1) in the cytosol. Fatty-acid-CoA thioesterase (octadecenoate), encoded by tesB [STM0464].
- ATP [cytosol] + Coenzyme A [cytosol] + H+ [periplasm] + Hexanoate (n-C6:0) [periplasm] => AMP [cytosol] + H+ [cytosol] + Hexanoyl-CoA (n-C6:0CoA) [cytosol] + Diphosphate [cytosol]. Fatty-acid-CoA ligase (hexanoate transport via vectoral Co-A coupling), encoded by fadD [STM1818] or ydiD [STM1350].
- H2O + Hexanoyl-CoA (n-C6:0CoA) => Coenzyme A + H+ + Hexanoate (n-C6:0) in the cytosol. Fatty-acid-CoA thioesterase (hexanoate), encoded by tesB [STM0464].
- ATP [cytosol] + Coenzyme A [cytosol] + H+ [periplasm] + Octanoate (n-C8:0) [periplasm] => AMP [cytosol] + H+ [cytosol] + Octanoyl-CoA (n-C8:0CoA) [cytosol] + Diphosphate [cytosol]. Fatty-acid-CoA ligase (octanoate transport via vectoral Co-A coupling), encoded by fadD [STM1818] or ydiD [STM1350].
- H2O + Octanoyl-CoA (n-C8:0CoA) => Coenzyme A + H+ + Octanoate (n-C8:0) in the cytosol. Fatty-acid-CoA thioesterase (octanoate), encoded by tesB [STM0464].
- DTTP + D-Glucose 1-phosphate + H+ => DTDPglucose + Diphosphate in the cytosol. Glucose-1-phosphate thymidylyltransferase (EC 2.7.7.24), encoded by rffH [STM3923] or rfbA [STM2095].
- DTDPglucose => DTDP-4-dehydro-6-deoxy-D-glucose + H2O in the cytosol. DTDPglucose 4,6-dehydratase (EC 4.2.1.46), encoded by rfbB [STM2097] or rffG [STM3922].
- DTDP-4-dehydro-6-deoxy-D-glucose + L-Glutamate => 2-Oxoglutarate + DTDP-4-amino-4,6-dideoxy-D-galactose in the cytosol. DTDP-4-amino-4,6-dideoxy-D-glucose transaminase (EC 2.6.1.59), encoded by wecE [STM3925].
- Acetyl-CoA + DTDP-4-amino-4,6-dideoxy-D-galactose => Coenzyme A + DTDP-4-acetamido-4,6-dideoxy-D-galactose + H+ in the cytosol. DTDP-4-amino-4,6-dideoxy-D-glucose acetyltransferase (EC 2.3.1.210), encoded by wecD [STM3924].
- DTDP-4-dehydro-6-deoxy-D-glucose => DTDP-4-dehydro-6-deoxy-L-mannose in the cytosol. DTDP-4-dehydrorhamnose 3,5-epimerase (EC 5.1.3.13), encoded by rfbC [STM2094].
- DTDP-4-dehydro-6-deoxy-L-mannose + H+ + Nicotinamide adenine dinucleotide phosphate - reduced => DTDP-L-rhamnose + Nicotinamide adenine dinucleotide phosphate in the cytosol. DTDP-4-dehydrorhamnose reductase (EC 1.1.1.133), encoded by rfbD [STM2096].
- DTDP-L-rhamnose + Undecaprenyl diphosphate galactose => DTDP + H+ + Undecaprenyl diphosphate galactose-rhamnose in the cytosol. Rhamnosyl transferase, encoded by rfbN [STM2085].
- GDP-D-mannose + Undecaprenyl diphosphate galactose-rhamnose => GDP + H+ + Undecaprenyl diphosphate galactose-rhamnose-mannose in the cytosol. Mannosyl transferase, encoded by rfbU [STM2086].
- CDP-abequose + Undecaprenyl diphosphate galactose-rhamnose-mannose => CDP + H+ + Undecaprenyl diphosphate galactose-rhamnose-mannose-abequose in the cytosol. Abequosyl transferase, encoded by rfbV [STM2087].
- Acetyl-CoA + Undecaprenyl diphosphate galactose-rhamnose-mannose-abequose => Coenzyme A + Undecaprenyl diphosphate galactose-rhamnose-mannose-abequose-acetyl in the cytosol. O-antigen Acetyl-Transferase, encoded by oafA [STM2232].
- Acetyl-CoA + D-Glucosamine 1-phosphate => N-Acetyl-D-glucosamine 1-phosphate + Coenzyme A + H+ in the cytosol. Glucosamine-1-phosphate N-acetyltransferase (EC 2.3.1.4, 2.3.1.157), encoded by glmU [STM3862].
- N-Acetyl-D-glucosamine 1-phosphate + H+ + UTP => Diphosphate + UDP-N-acetyl-D-glucosamine in the cytosol. UDP-N-acetylglucosamine diphosphorylase (EC 2.7.7.23), encoded by glmU [STM3862].
- UDP-N-acetyl-D-glucosamine + Undecaprenyl phosphate => UMP + Undecaprenyl diphospho N-acetyl-glucosamine in the cytosol. UDP-N-acetylglucosamine:undecaprenylphosphate N-acetylglucosamine -1-phosphate transferase, encoded by rfe [STM3918].
- UDP-N-acetyl-D-mannosaminouronate + Undecaprenyl diphospho N-acetyl-glucosamine => H+ + UDP + Undecaprenyl-diphospho-N-acetylglucosamine-N-acetylmannosaminuronate in the cytosol. UDP-N-acetyl-D-mannosaminuronic acid transferase (EC 2.4.1.180), encoded by wecG [STM3929].
- UDP-N-acetyl-D-glucosamine <=> UDP-N-acetyl-D-mannosamine in the cytosol. UDP-N-acetylglucosamine 2-epimerase (EC 5.1.3.14), encoded by wecB [STM3920].
- H2O + 2 Nicotinamide adenine dinucleotide + UDP-N-acetyl-D-mannosamine => 3 H+ + 2 Nicotinamide adenine dinucleotide - reduced + UDP-N-acetyl-D-mannosaminouronate in the cytosol. UDP-N-acetyl-D-mannosamine oxidoreductase (EC 1.1.1.336), encoded by wecC [STM3921].
- Phosphoenolpyruvate + UDP-N-acetyl-D-glucosamine => Phosphate + UDP-N-acetyl-3-O-(1-carboxyvinyl)-D-glucosamine in the cytosol. UDP-N-acetylglucosamine 1-carboxyvinyltransferase (EC 2.5.1.7), encoded by murA [STM3307].
- H+ + Nicotinamide adenine dinucleotide phosphate - reduced + UDP-N-acetyl-3-O-(1-carboxyvinyl)-D-glucosamine => Nicotinamide adenine dinucleotide phosphate + UDP-N-acetylmuramate in the cytosol. UDP-N-acetylenolpyruvoylglucosamine reductase (EC 1.3.1.98), encoded by murB [STM4137].
- L-Alanine + ATP + UDP-N-acetylmuramate => ADP + H+ + Phosphate + UDP-N-acetylmuramoyl-L-alanine in the cytosol. UDP-N-acetylmuramoyl-L-alanine synthetase (EC 6.3.2.8), encoded by murC [STM0129].
- ATP + D-Glutamate + UDP-N-acetylmuramoyl-L-alanine => ADP + H+ + Phosphate + UDP-N-acetylmuramoyl-L-alanyl-D-glutamate in the cytosol. UDP-N-acetylmuramoyl-L-alanyl-D-glutamate synthetase (EC 6.3.2.9), encoded by murD [STM0126].
- Meso-2,6-Diaminoheptanedioate + ATP + UDP-N-acetylmuramoyl-L-alanyl-D-glutamate => ADP + H+ + Phosphate + UDP-N-acetylmuramoyl-L-alanyl-D-gamma-glutamyl-meso-2,6-diaminopimelate in the cytosol. UDP-N-acetylmuramoyl-L-alanyl-D-glutamyl-meso-2,6-diaminopimelate synthetase (EC 6.3.2.13), encoded by murE [STM0123].
- D-Glucose 1-phosphate + H+ + UTP => Diphosphate + UDPglucose in the cytosol. UTP-glucose-1-phosphate uridylyltransferase (irreversible) (EC 2.7.7.9, 2.7.7.64), encoded by galU [STM1752] and galF [STM2098].
- H2O + 2 Nicotinamide adenine dinucleotide + UDPglucose => 3 H+ + 2 Nicotinamide adenine dinucleotide - reduced + UDP-D-glucuronate in the cytosol. UDPglucose 6-dehydrogenase (EC 1.1.1.22), encoded by udg [STM2080].
- D-Fructose 6-phosphate + L-Glutamine => D-Glucosamine 6-phosphate + L-Glutamate in the cytosol. Glutamine-fructose-6-phosphate transaminase (EC 2.6.1.16), encoded by glmS [STM3861].
- D-Glucosamine 1-phosphate <=> D-Glucosamine 6-phosphate in the cytosol. Phosphoglucosamine mutase (EC 5.4.2.10), encoded by mrsA [STM3294].
- D-Glutamate <=> L-Glutamate in the cytosol. Glutamate racemase (EC 5.1.1.3), encoded by murI [STM4131].
- H2O + 1D-myo-Inositol 1-phosphate => Myo-Inositol + Phosphate in the cytosol. Myo-inositol 1-phosphatase (EC 3.1.3.25), encoded by suhB [STM2546].
- H2O + Undecaprenyl diphosphate => H+ + Phosphate + Undecaprenyl phosphate in the cytosol. Undecaprenyl-diphosphatase, encoded by pgpB [STM1710] or ybjG [STM0865] or bacA [STM3205].
- 2 H+ + Undecaprenyl phosphate + UDPgalactose => Undecaprenyl diphosphate galactose + UMP in the cytosol. Undecaprenol-phosphate galactosephosphotransferase, encoded by rfbP [STM2082].
- Undecaprenyl phosphate + Uridine 5''-diphospho-{beta}-4-deoxy-4-amino-L-arabinose => Undecaprenyl phosphate-4-amino-4-deoxy-L-arabinose + UDP in the cytosol. Undecaprenyl phosphate 4-amino-4-deoxy L-arabinose synthase, encoded by pmrF [STM2298].
- CTP + D-Glucose 1-phosphate + H+ => CDP-glucose + Diphosphate in the cytosol. Alpha-D-glucose cytidylyltransferase (EC 2.7.7.33), encoded by rfbF [STM2092].
- CDP-glucose => CDP-4-dehydro-6-deoxy-D-glucose + H2O in the cytosol. CDP glucose 4 6 dehydratase (EC 4.2.1.45), encoded by rfbG [STM2091].
- CDP-4-dehydro-6-deoxy-D-glucose + H+ + Nicotinamide adenine dinucleotide - reduced => CDP-4-dehydro-3-6-dideoxy-D-glucose + H2O + Nicotinamide adenine dinucleotide in the cytosol. CDP 4 dehydro 6 deoxyglucose reductase, encoded by rfbH [STM2090] and rfbI [STM2093].
- CDP-4-dehydro-3-6-dideoxy-D-glucose + H+ + Nicotinamide adenine dinucleotide - reduced => CDP-abequose + Nicotinamide adenine dinucleotide in the cytosol. CDP abequose synthase, encoded by rfbJ [STM2089].
- UDPgalactose => UDP-D-galacto-1,4-furanose in the cytosol. UDPgalactopyranose mutase (EC 5.4.99.9), encoded by STM0719.
- 100 Undecaprenyl diphosphate galactose-rhamnose-mannose-abequose-acetyl => OA ST + 99 H+ + 99 Undecaprenyl diphosphate in the periplasm. O-antigen 5 polymerase with very long chain, encoded by rfc [STM1332] and fepE [STM0589].
- OA ST [periplasm] + Core oligosaccharide lipid A [periplasm] => Membrane LPS mixture [extracellular space] + H+ [periplasm] + Undecaprenyl diphosphate [periplasm]. O-antigen ligase, encoded by rfaL [STM3713].
- H2O + Undecaprenyl diphosphate => H+ + Phosphate + Undecaprenyl phosphate in the periplasm. Undecaprenyl-diphosphatase (periplasm), encoded by ybjG [STM0865] or pgpB [STM1710] or bacA [STM3205].
- Two linked disacharide pentapeptide murein units (uncrosslinked, middle of chain) <=> 2 Membrane murein mixture in the periplasm. Peptido ST formation reaction, no gene assigned.
- 25 Undecaprenyl diphosphate galactose-rhamnose-mannose-abequose => OA ST + 24 H+ + 24 Undecaprenyl diphosphate in the periplasm. O-antigen 4 polymerase with long chain, encoded by rfc [STM1332] and wzzB [STM2079]. Closed in the default model.
- 25 Undecaprenyl diphosphate galactose-rhamnose-mannose-abequose-acetyl => OA ST + 24 H+ + 24 Undecaprenyl diphosphate in the periplasm. O-antigen 5 polymerase with long chain, encoded by rfc [STM1332] and wzzB [STM2079].
- 100 Undecaprenyl diphosphate galactose-rhamnose-mannose-abequose => OA ST + 99 H+ + 99 Undecaprenyl diphosphate in the periplasm. O-antigen 4 polymerase with very long chain, encoded by rfc [STM1332] and fepE [STM0589]. Closed in the default model.
- GDP-4-dehydro-6-deoxy-D-mannose => GDP-4-oxo-L-fucose in the cytosol. GDP-4-dehydro-6-deoxy-D-mannose epimerase (EC 5), encoded by wcaG [STM2108].
- GDP-4-oxo-L-fucose + H+ + Nicotinamide adenine dinucleotide phosphate - reduced => GDP-L-fucose + Nicotinamide adenine dinucleotide phosphate in the cytosol. GDP-4-oxo-L-fucose reductase (EC 1.1.1.271), encoded by wcaG [STM2108].
- GDP-D-mannose + H2O => GDP + H+ + D-Mannose in the cytosol. GDP-mannose mannosyl hydrolase, encoded by wcaH [STM2107].
- GDP-D-mannose + H2O => GMP + 2 H+ + D-Mannose 1-phosphate in the cytosol. GDP-mannose phyrophosphatase (EC 3.6.1.-, 3.6.1.21), encoded by yffH [STM2477].
- GDP + H+ + D-Mannose 1-phosphate => GDP-D-mannose + Phosphate in the cytosol. Mannose-1-phosphate guanylyltransferase (GDP) (EC 2.7.7.22), encoded by manC [STM2105_S] or rfbM [STM2084].
- GDP-D-mannose => GDP-4-dehydro-6-deoxy-D-mannose + H2O in the cytosol. GDP-D-mannose dehydratase (EC 4.2.1.47), encoded by gmd [STM2109].

Genes: fabA, fabZ, fabG, fabB, fabF, rfe, wecG, aas, acpP, ddlA, ddlB, fabI, eutC, eutB, yajB, tesB, fadD, ydiD, rffH, rfbA, glmU, wcaG, wcaH, galU, galF, yffH, glmS, murI, gmd, suhB, mraY, mrsA, murE, wecC, wecB, murA, murG, murD, murC, murB, pgpB, ybjG, bacA, udg, murF, manC, rfbM, rfbF, rfbG, rfbH, rfbI, rfbJ, wecD, wecE, rfbC, rfbD, rfbB, rffG, STM0719, rfc, fepE, oafA, rfbV, rfbU, rfbN, rfbP, pmrF, rfaL, wzzB

Subsystem: Cell Envelope Biosynthesis